Pathway: peptidoglycan recycling
Organism: Brucella abortus biovar 1 (strain 9-941)

Class: Cell wall biogenesis

Member: Anhydro-N-acetylmuramic acid kinase, gene anmK (BruAb1_0936), UniProt Q57DI4, EC 2.7.1.170
  1,6-anhydro-N-acetyl-beta-muramate + ATP + H2O = N-acetyl-D-muramate 6-phosphate + ADP + H(+) [RHEA:24952]
  Evidence for the pathway: by sequence model
